Reaction: beta-D-Fructose 6-phosphate + ATP <-> beta-D-Fructose 1,6-bisphosphate + ADP (SABIO-RK)

Rattus norvegicus: 6-phosphofructokinase (EC 2.7.1.11), Pfkm (P47858). Source: Control of glucose utilization in working perfused rat heart (PMID 7929251).
  - ATP + beta-D-Fructose 6-phosphate => beta-D-Fructose 1,6-bisphosphate + ADP; tissue heart; rate law Michaelis-Menten; pH 7.2, 38 °C; Vmax 0.001328 ± 0.0001377 M s^-1, Km(beta-D-Fructose 6-phosphate) 0.000224 M
  - beta-D-Fructose 6-phosphate + ATP => beta-D-Fructose 1,6-bisphosphate + ADP; tissue heart; rate law Michaelis-Menten; pH 7.2, 38 °C; Vmax 0.001328 ± 0.0001377 M s^-1, Km(ATP) 0.000127 M
Saccharomyces cerevisiae: 6-phosphofructokinase (EC 2.7.1.11). Source: Can yeast glycolysis be understood in terms of in vitro kinetics of the constituent enzymes? Testing biochemistry (PMID 10951190).
  - ATP + beta-D-Fructose 6-phosphate => ADP + beta-D-Fructose 1,6-bisphosphate; activated by AMP, beta-D-Fructose 2,6-bisphosphate; concentration(beta-D-Fructose 6-phosphate) 0.00062 M, unknown 3, concentration(beta-D-Fructose 2,6-bisphosphate) 2e-05 M, Km(beta-D-Fructose 6-phosphate) 0.0001 M, Ki(ATP) 0.00065 M, Km(beta-D-Fructose 1,6-bisphosphate) 0.000111 M, concentration(beta-D-Fructose 6-phosphate) 0.00062 M, unknown 0.0174, Km(ATP) 0.00071 M, unknown 5.12, Vmax 0.003048 M s^-1, unknown(ATP) 100, Km(AMP) 9.95e-05 M, unknown 5.12, Km(beta-D-Fructose 6-phosphate) 0.0001 M, Km(ATP) 0.00071 M, unknown 0.0845, concentration(beta-D-Fructose 1,6-bisphosphate) 0.00551 M, unknown 0.66, unknown 0.397, Km(beta-D-Fructose 2,6-bisphosphate) 6.82e-07 M
Saccharomyces cerevisiae: 6-phosphofructokinase (EC 2.7.1.11). Source: Schemes of flux control in a model of Saccharomyces cerevisiae glycolysis (PMID 12180966).
  - ATP + beta-D-Fructose 6-phosphate => beta-D-Fructose 1,6-bisphosphate + ADP; activated by beta-D-Fructose 2,6-bisphosphate, AMP; concentration(beta-D-Fructose 2,6-bisphosphate) 2e-05 M, concentration(AMP) 0.0002929 M, Vmax 110, Km(ATP) 0.00071 M, Ki(ATP) 0.00065 M, Km(beta-D-Fructose 2,6-bisphosphate) 6.82e-07 M, Km(beta-D-Fructose 6-phosphate) 0.0001 M, Km(AMP) 9.95e-05 M, Km(beta-D-Fructose 1,6-bisphosphate) 0.000111 M, concentration(ATP) 0.002525 M, unknown(AMP) 0.0845, unknown 0.66, unknown(beta-D-Fructose 1,6-bisphosphate) 0.397, unknown(beta-D-Fructose 2,6-bisphosphate) 0.0174, concentration(beta-D-Fructose 6-phosphate) 0.000625 M, unknown(ATP) 3, concentration(beta-D-Fructose 1,6-bisphosphate) 0.006221 M, unknown 5.12, unknown(ATP) 100
Trypanosoma cruzi: 6-phosphofructokinase (EC 2.7.1.11), pfk (Q4E657). Source: Molecular and biochemical characterisation of Trypanosoma cruzi phosphofructokinase (PMID 19820836).
  - beta-D-Fructose 6-phosphate + ATP => beta-D-Fructose 1,6-bisphosphate + ADP; tissue epimastigote; cofactor Mg2+; rate law Michaelis-Menten; recombinant; pH 8, 25 °C; Km(ATP) 1.25e-05 ± 6e-06 M, concentration(ATP) 0 to 0.0008 M, concentration(beta-D-Fructose 6-phosphate) 0.001 M